7,8-Dihydro-7,8-dihydroxykynurenate
KEGG compound C01249

Properties
Formula: C10H9NO5
Exact mass: 223.0481
Mol weight: 223.18

Reactions
7,8-Dihydro-7,8-dihydroxykynurenate + NAD+ <=> 7,8-Dihydroxykynurenate + NADH + H+ (R03251, EC 1.3.1.18)
4-Hydroxy-2-quinolinecarboxylic acid + Oxygen + NADH + H+ <=> 7,8-Dihydro-7,8-dihydroxykynurenate + NAD+ (R03439, EC 1.14.99.2)
4-Hydroxy-2-quinolinecarboxylic acid + Oxygen + NADPH + H+ <=> 7,8-Dihydro-7,8-dihydroxykynurenate + NADP+ (R03440, EC 1.14.99.2)
4-Hydroxy-2-quinolinecarboxylic acid + Reduced acceptor + Oxygen <=> 7,8-Dihydro-7,8-dihydroxykynurenate + Acceptor (R03441, EC 1.14.99.2)

Pathways
Tryptophan metabolism (map00380)

Cross-references
PubChem: 4469
ChEBI: 17109
J-GLOBAL: J2.732.000G
